# Valnemulin hydrochloride (BAN)
KEGG drug D08666
Also called: Econor (TN)

## Properties
* Formula: C31H52N2O5S. HCl
* Exact mass: 600.3364
* Mol weight: 601.28

## Efficacy
* Antibiotic (veterinary), Protein biosynthesis inhibitor

## Targets
* 50S ribosomal subunit

## Pathways of the targets
* Ribosome (ko03010)

## Class
* Antibacterial
* DG01813  Pleuromutilin

## Classification
* Drug groups > Antibacterial > DG01813  Pleuromutilin > DG01438  Valnemulin
* Antimicrobials > Antibacterials > Protein biosynthesis inhibitor > Pleuromutilin

## Comment
* Veterinary medicine
* Pleuromutilin derivative
* Chemical structure group: DG01438

## Cross-references
* PubChem: 96025349
* LigandBox: D08666
